Pathway: pyridoxal 5'-phosphate biosynthesis
Organism: Solibacter usitatus (strain Ellin6076)

Class: Cofactor biosynthesis

Member: Pyridoxal 5'-phosphate synthase subunit PdxT, gene pdxT (Acid_0289), UniProt Q02CB5, EC 4.3.3.6, 3.5.1.2
  aldehydo-D-ribose 5-phosphate + D-glyceraldehyde 3-phosphate + L-glutamine = pyridoxal 5'-phosphate + L-glutamate + phosphate + 3 H2O + H(+) [RHEA:31507]
  L-glutamine + H2O = L-glutamate + NH4(+) [RHEA:15889]
  Evidence for the pathway: by sequence model
